MNXR119386: reaction in the MetaNetX namespace

Reaction: NAD(P) (MNXM137) + oryzalexin A (MNXM65869) = oryzalexin C (MNXM148388) + NAD(P)H (MNXM162231)
Not balanced or not checked.
Compounds:
- NAD(P) (MNXM137; metacycM:NAD-P-OR-NOP), C21H25N7O14P2*, charge -1, SMILES [*]O[C@@H]1[C@H](O)[C@@H](COP(=O)([O-])OP(=O)([O-])OC[C@H]2O[C@@H]([N+]3=CC=CC(C(N)=O)=C3)[C@H](O)[C@@H]2O)O[C@H]1N1C=NC2=C(N)N=CN=C21
- oryzalexin A (MNXM65869; chebi:78258), C20H30O2, charge 0, SMILES C=C[C@@]1(C)C=C2C(=O)C[C@@H]3C(C)(C)[C@H](O)CC[C@@]3(C)[C@@H]2CC1
- oryzalexin C (MNXM148388; metacycM:CPD-16614), C20H28O2, charge 0, SMILES C=C[C@@]1(C)C=C2C(=O)C[C@@H]3C(C)(C)C(=O)CC[C@@]3(C)[C@@H]2CC1
- NAD(P)H (MNXM162231; metacycM:NADH-P-OR-NOP), C21H26N7O14P2*, charge -2, SMILES [*]O[C@@H]1[C@H](O)[C@@H](COP(=O)([O-])OP(=O)([O-])OC[C@H]2O[C@@H](N3C=CCC(C(N)=O)=C3)[C@H](O)[C@@H]2O)O[C@H]1N1C=NC2=C1N=CN=C2N
EC numbers: 1.1.1

The same reaction in each source database:
- MetaCyc RXN-15467: oryzalexin A + NAD(P)+ => oryzalexin C + NAD(P)H + H+
- ModelSEED rxn48057: Oryzalexin A + NAD-P-OR-NOP = H+ + NADH-P-OR-NOP + oryzalexin C
